Caption: Role of cellular senescence in aging and accumulation of senescent cells causing aging pathology. Therapeutic strategies using different types of senolytics including phytochemicals and antioxidant medications, alleviate the pathogenesis of for neurodegenerative diseases, targeting key molecular pathways
Paper: Current aspects of targeting cellular senescence for the therapy of neurodegenerative diseases. Ravindran Jaganathan, et al. Front Aging Neurosci. 2025;17(NA). PMC12507758, F5
Pathway figure: Cellular senescence in aging and accumulation of senescent cells causing aging pathology
